Reaction: deacetylcephalosporin C + 2 CO2 + 2 succinate + H2O = 2 2-oxoglutarate + penicillin N
Not balanced or not checked.
Compounds:
- deacetylcephalosporin C (MNXM1081; chebi:58366), C14H18N3O7S, charge -1, SMILES [NH3+][C@H](CCCC(=O)N[C@@H]1C(=O)N2C(C(=O)[O-])=C(CO)CS[C@H]12)C(=O)[O-]
- CO2 (MNXM13; chebi:16526), CO2, charge 0, SMILES O=C=O
- succinate (MNXM25; chebi:30031), C4H4O4, charge -2, SMILES O=C([O-])CCC(=O)[O-]
- H2O (WATER; mnx:WATER), H2O, charge 0, SMILES [H]O[H]
- 2-oxoglutarate (MNXM1368744; chebi:16810), C5H4O5, charge -2, SMILES O=C([O-])CCC(=O)C(=O)[O-]
- penicillin N (MNXM2027; chebi:58408), C14H20N3O6S, charge -1, SMILES CC1(C)S[C@@H]2[C@H](NC(=O)CCC[C@@H]([NH3+])C(=O)[O-])C(=O)N2[C@H]1C(=O)[O-]

The same reaction in each source database:
- ModelSEED: H2O + 2 CO2 + 2 Succinate + Deacetylcephalosporin C = 2 2-Oxoglutarate + Penicillin N

Names: Penicillin-N,2-oxoglutarate:oxygen oxidoreductase (ring-expanding)

Source identifiers: ModelSEED rxn03543
MetaNetX MNXR134529
